Type: metabolite

Targets:
Farnesoid X receptor [NR1H4] (agonist; pEC50 5.5; human; PMID 16371446)
Liver X receptor-α [NR1H3] (agonist; pEC50 5.3; human; PMID 8878485)
Liver X receptor-β [NR1H2] (agonist; pEC50 5.5; human; PMID 8878485)

Ligand: 22R-hydroxycholesterol